Reaction: sn-Glycerol 3-phosphate + Acceptor <-> Glycerone phosphate + Reduced acceptor (SABIO-RK)

Sus scrofa: glycerol-3-phosphate dehydrogenase (EC 1.1.5.3), mGPD (O02854). Source: Polyhydroxybenzoates inhibit ascorbic acid activation of mitochondrial glycerol-3-phosphate dehydrogenase: implications for glucose metabolism and insulin secretion (PMID 11060297).
  Acceptor + sn-Glycerol 3-phosphate => Glycerone phosphate + Reduced acceptor; tissue brain; rate law Michaelis-Menten; pH 7.6, 37 °C; kcat 21.1 ± 9.2 s^-1, Vmax 9.483e-10 ± 2.2e-10 mol/s, concentration(sn-Glycerol 3-phosphate) 0 to 0.075 M, Km(sn-Glycerol 3-phosphate) 0.01 ± 0.0012 M, concentration(Acceptor) 0.00015 M, concentration(unknown compound) 1.9e-08 M, kcat/Km(sn-Glycerol 3-phosphate) 2100 M^-1 s^-1
  Acceptor + sn-Glycerol 3-phosphate => Glycerone phosphate + Reduced acceptor; tissue brain; activated by L-Ascorbate, Fe2+; rate law Michaelis-Menten; pH 7.6, 37 °C; concentration(Acceptor) 0.00015 M, kcat/Km(sn-Glycerol 3-phosphate) 4400 M^-1 s^-1, kcat 64.1 ± 25.3 s^-1, concentration(unknown compound) 1.9e-08 M, concentration(sn-Glycerol 3-phosphate) 0 to 0.075 M, concentration(Acceptor) 0.00015 M, Km(sn-Glycerol 3-phosphate) 0.0145 ± 0.0049 M, Vmax 2.698e-09 ± 4.117e-10 mol/s, concentration(Fe2+) 0.00015 M
  Acceptor + sn-Glycerol 3-phosphate => Reduced acceptor + Glycerone phosphate; tissue brain; activated by L-Ascorbate; inhibited by Lauryl gallate; concentration(Lauryl gallate) 0 to 8e-07 M, concentration(L-Ascorbic acid) 5e-05 M, Vmax 1.048e-06 ± 1.783e-07 mol s^-1 g^-1, concentration(sn-Glycerol 3-phosphate) 0.05 M, IC50(Lauryl gallate) 1.11e-07 ± 4.2e-08 M
  Acceptor + sn-Glycerol 3-phosphate => Reduced acceptor + Glycerone phosphate; tissue brain; activated by L-Ascorbate; inhibited by Salicylhydroxamic acid; concentration(Salicylhydroxamic acid) 0 to 0.0003 M, concentration(sn-Glycerol 3-phosphate) 0.05 M, IC50(Salicylhydroxamic acid) 2.77e-05 ± 6.9e-06 M, concentration(L-Ascorbic acid) 5e-05 M, Vmax 1.048e-06 ± 1.783e-07 mol s^-1 g^-1
  Acceptor + sn-Glycerol 3-phosphate => Glycerone phosphate + Reduced acceptor; tissue brain; activated by L-Ascorbate; inhibited by Ethyl 3,4-dihydroxybenzoate; concentration(Ethyl 3,4-dihydroxybenzoate) 0 to 8e-06 M, concentration(L-Ascorbic acid) 5e-05 M, Vmax 1.048e-06 ± 1.783e-07 mol s^-1 g^-1, concentration(sn-Glycerol 3-phosphate) 0.05 M, IC50(Ethyl 3,4-dihydroxybenzoate) 5.85e-07 ± 2.03e-07 M
  Acceptor + sn-Glycerol 3-phosphate => Glycerone phosphate + Reduced acceptor; tissue brain; activated by L-Ascorbate; inhibited by n-propyl gallate; IC50(Propyl gallate) 3.05e-07 ± 1.13e-07 M, concentration(sn-Glycerol 3-phosphate) 0.05 M, concentration(Propyl gallate) 0 to 4e-06 M, concentration(L-Ascorbic acid) 5e-05 M, Vmax 1.048e-06 ± 1.783e-07 mol s^-1 g^-1